Target: UTRN
Organism: Homo sapiens
Identifier: P46939
Protein name: Utrophin

Regulation collected from pathway and interaction resources:
MARK2 (Serine/threonine-protein kinase MARK2) activates UTRN [HINT, PhosphoSite, REACH, RLIMS-P, SIGNOR, iPTMnet; PMID 19615732, 19945424, 35271311]
MYC (Myc proto-oncogene protein) inhibits UTRN [SPIKE; PMID 17093053]
Signalling regulators without a cited paper, each activates UTRN: JUN, SP1 [Wang]; PGAM5, RIPK3 [KEGG]
SP1 (Transcription factor Sp1) induces transcription of UTRN [ExTRI, ReMap, RegNetwork, TFactS, TRED, TRRD, TRRUST, DoRothEA confidence A; PMID 10871758, 11237613, 11997063, 15172107]
GABPA (GA-binding protein alpha chain) induces transcription of UTRN [ARACNe-GTEx, ExTRI, GEREDB, ReMap, TFactS, DoRothEA confidence C; PMID 10359616, 11755781, 11997063]
EN1 (Homeobox protein engrailed-1) represses transcription of UTRN [DoRothEA-A, ExTRI, HTRI, HTRIdb, TRRUST, DoRothEA confidence A; PMID 21672318]
ERF (ETS domain-containing transcription factor ERF) represses transcription of UTRN [ExTRI, TRRUST, DoRothEA confidence D; PMID 17507653]
FOXP3 (Forkhead box protein P3) regulates transcription of UTRN [HTRIdb; PMID 20554955]
SP3 (Transcription factor Sp3) induces transcription of UTRN [ARACNe-GTEx, ExTRI, GEREDB, RegNetwork, TRED, TRRUST, DoRothEA confidence A; PMID 11237613]
Transcription factors without a cited paper, each regulates transcription of UTRN: E2F1 [PAZAR, ReMap, RegNetwork, TRED, DoRothEA confidence A]
hsa-miR-30a-3p targets the mRNA of UTRN [ncRDeathDB; PMID 25284615]
hsa-miR-30a-5p targets the mRNA of UTRN [ncRDeathDB; PMID 25284615]
Phosphorylation at Ser1258 by MARK2 [PhosphoSite, REACH, RLIMS-P, SIGNOR; PMID 19945424]
Binding partners, no direction known: DAG1 [BioGRID, HINT, HPRD, IntAct, Lit-BM-17, SPIKE; PMID 10769203, 10767429, 35271311]; DTNA [BioGRID, HINT, HPRD, Lit-BM-17, SPIKE; PMID 9701558, 10767429, 35271311, 16713569]; DTNB [HINT, HPRD, SPIKE; PMID 10545507, 33961781]; PTPN12 [HPRD, SPIKE; PMID 15231748]; SNTA1 [DIP, HINT, HPRD; PMID 8576247, 35271311]; SNTB1 [DIP, HINT, HPRD, SPIKE; PMID 7844150, 35271311, 8576247, 17145710]; SNTB2 [HINT, HPRD, IntAct, SPIKE; PMID 33961781, 35271311, 8576247, 10995443, 17145710]; UTRN [HINT, HPRD; PMID 10647184, 10995443]

Intercellular roles and location: intracellular